MNXR167416: reaction in the MetaNetX namespace

Reaction: (9Z)-octadecenoyl-CoA + 1-(9Z,12Z-octadecadienoyl)-sn-glycerol = 1-(9Z,12Z)-octadecadienoyl-2-(9Z)-octadecenoyl-sn-glycerol + CoA
Mass and charge balanced.
Compounds:
- (9Z)-octadecenoyl-CoA (MNXM1364155; chebi:57387), C39H64N7O17P3S, charge -4, SMILES CCCCCCCC/C=C\CCCCCCCC(=O)SCCNC(=O)CCNC(=O)[C@H](O)C(C)(C)COP(=O)([O-])OP(=O)([O-])OC[C@H]1O[C@@H](N2C=NC3=C2N=CN=C3N)[C@H](O)[C@@H]1OP(=O)([O-])[O-]
- 1-(9Z,12Z-octadecadienoyl)-sn-glycerol (MNXM62046; chebi:75561), C21H38O4, charge 0, SMILES CCCCC/C=C\C/C=C\CCCCCCCC(=O)OC[C@@H](O)CO
- 1-(9Z,12Z)-octadecadienoyl-2-(9Z)-octadecenoyl-sn-glycerol (MNXM146770; chebi:75471), C39H70O5, charge 0, SMILES CCCCC/C=C\C/C=C\CCCCCCCC(=O)OC[C@H](CO)OC(=O)CCCCCCC/C=C\CCCCCCCC
- CoA (MNXM727276; chebi:57287), C21H32N7O16P3S, charge -4, SMILES CC(C)(COP(=O)([O-])OP(=O)([O-])OC[C@H]1O[C@@H](N2C=NC3=C2N=CN=C3N)[C@H](O)[C@@H]1OP(=O)([O-])[O-])[C@@H](O)C(=O)NCCC(=O)NCCS

The same reaction in each source database:
- Rhea 38131: 1-(9Z,12Z-octadecadienoyl)-glycerol + (9Z)-octadecenoyl-CoA = 1-(9Z,12Z-octadecadienoyl)-2-(9Z-octadecenoyl)-glycerol + CoA
